cysteine-AMP (cpd23225) in ModelSEED biochemistry

formula C13H19N6O8PS, charge 0, mass 450.0; SMILES Nc1ncnc2c1ncn2[C@@H]1O[C@H](COP(=O)([O-])OC(=O)[C@@H]([NH3+])CS)[C@@H](O)[C@H]1O; InChIKey CHQCHJWWSCSGOJ-MACXSXHHSA-N

Synonyms: (L-cysteinyl)adenylate; L-cysteine-AMP; L-cysteinyl-5'-AMP; L-cysteinyl-adenylate; cysteine-adenylate

MetaCyc CPD-12085; ChEBI 144924

Formed in:
- ATP + H+ + L-Cysteine => PPi + cysteine-AMP (rxn21408)
Consumed in:
- cysteine-AMP + PchF <=> AMP + H+ + CPD-12087 (rxn21410)
- cysteine-AMP + PchE <=> AMP + H+ + CPD-12092 (rxn21416)
- cysteine-AMP + PchF <=> AMP + H+ (rxn44032)
- ACP + cysteine-AMP <=> AMP + H+ + CPD-12087 (rxn46070)
- cysteine-AMP + PchE <=> AMP + H+ (rxn46457)
- cysteine-AMP + holo-[peptidyl-carrier protein] <=> AMP + H+ + L-cysteinyl-[peptidyl-carrier protein] (rxn55103)
- cysteine-AMP + a holo [ClbJ non-ribosomal peptide synthase] <=> AMP + H+ (rxn57475)
- cysteine-AMP + a holo [ClbK polyketide synthase] <=> AMP + H+ (rxn57923)
- S-Adenosyl-L-methionine + cysteine-AMP <=> S-Adenosyl-homocysteine + H+ + (S-methyl-L-cysteinyl)adenylate (rxn60311)